Caption: Diagram of regulatory pathways involved in the response to carbon starvation, derived from the analysis of proteomic and gene expression profile changes. Ovals represent proteins and rectangles represent genes. Genes and proteins whose levels increase significantly upon starvation are represented in yellow, and downregulated genes and proteins in blue. For example, we indicate that of the 13 genes controlled by CtrA whose transcripts were downregulated in the absence of carbon (blue rectangle), we were able to detect the down-regulation of one of the corresponding protein products (blue oval). The same schematic representation was used for all genes shown. The genes and proteins that change significantly upon carbon starvation are listed in . Putative direct regulatory interactions are based on the presence of conserved promoter sequences, while an indirect regulation is proposed if there is no evidence of DNA binding or of the presence of a conserved promoter element. For the transcript changes, the 30 min time point was considered, while both the 30 and 60 min time points were considered for the protein changes. The CtrA regulon comprises direct CtrA targets, as previously determined , that changed upon 30 min of carbon starvation determined by microarray analysis (listed in ), as well as proteins encoded by direct CtrA targets that changed in the proteomic analysis at 30 and/or 60 min of carbon starvation (while most of those proteins were seen to change at the transcript level as well, SigU and LexA were observed to change only at the protein level). CtrA activation or repression was inferred by the direction of the change observed upon starvation: those genes with increased transcript levels upon starvation were inferred to be negatively regulated by CtrA (and consequently derepressed as CtrA protein levels decrease upon starvation); genes with decreased transcript levels were inferred to be positively regulated by CtrA. The SigT regulon includes the genes that showed a significant difference in transcript levels changes upon 15 min of carbon starvation in the sigT deletion strain with respect to wild type (listed in ). Genes with a SigT binding motif in their promoters are represented as direct targets, while those lacking the motif, as indirect targets. The levels of proteins encoded by a subset of these genes changed significantly upon 30 and/or 60 min of carbon starvation. The SigU-dependent gene, CC_3466, showed reduced transcript levels under carbon starvation in a sigU deletion strain with respect to wild type. The LexA (SOS) regulon comprises those genes belonging to the SOS regulon –as previously determined - that changed significantly after 30 min of carbon starvation. The topology of the FixL-FixJ-FixK pathway is as determined by Crosson et al. . The FixK direct targets are those that have the cc_3 motif in their promoter, while the indirect targets were shown to be FixK-dependent by Crosson et al., but lack the cc_3 motif. The RpoD regulon comprises the genes with the cc_6 promoter motif whose transcripts levels were upregulated or downregulated upon 30 min of carbon starvation.
Paper: Regulatory Response to Carbon Starvation in Caulobacter crescentus . Leticia Britos, et al. PLoS One. 2011;6(4):e18179. PMC3073932, F7
Pathway figure: Regulatory Response to Carbon Starvation in Caulobacter crescentus
